# L-gulonate:NADP+ 6-oxidoreductase
KEGG reaction R01481

## Equation
L-Gulonate + NADP+ <=> D-Glucuronate + NADPH + H+

## Compounds
- NADPH (C00005, C21H30N7O17P3)
- NADP+ (C00006, C21H29N7O17P3)
- H+ (C00080, H)
- D-Glucuronate (C00191, C6H10O7)
- L-Gulonate (C00800, C6H12O7)

## Substrate-product pairs
- NADPH / NADP+ (RC00001)
- D-Glucuronate / L-Gulonate (RC00108)

## Pathways
- Pentose and glucuronate interconversions (map00040)
- Ascorbate and aldarate metabolism (map00053)
- Metabolic pathways (map01100)
- Biosynthesis of cofactors (map01240)

## Modules
- Glucuronate pathway (uronate pathway) (M00014)
- Ascorbate biosynthesis, animals, glucose-1P => ascorbate (M00129)

## Enzymes
- glucuronate reductase (EC 1.1.1.19)
- alcohol dehydrogenase (NADP+) (EC 1.1.1.2)

## Orthologs
- alcohol dehydrogenase (NADP+) (AKR1A1, adh, K00002): human AKR1A1; budding yeast ADH7, ADH6; Arabidopsis AKR4C10, AT5G01670

## Cross-references
- RHEA: 14912
